monobactam biosynthetic gene cluster from Agrobacterium tumefaciens (MIBiG BGC0001671)

Organism: Agrobacterium tumefaciens (NCBI taxon 358)
Biosynthetic class: NRPS, Type I
Locus: KY452017.1
Annotation: completeness unknown, quality questionable.

Compounds
- monobactam: C13H17N5O8S2, 435.0519 Da; SMILES C[C@H]1[C@@H](C(=O)N1S(=O)(=O)[O-])NC(=O)/C(=N\OC(C)(C)C(=O)O)/C2=CSC(=N2)[NH3+]

Genes, in cluster order
- Rhz1 (AQX14451.1): N-acyl-L-homoserine lactone synthetase-like. predicted role: biosynthetic; domains Autoind_synth
- Rhz2 (AQX14437.1): radical SAM. predicted role: other
- Rhz3 (AQX14438.1): autoinducer binding domain. predicted role: regulatory
- Rhz4 (AQX14439.1): penicillin binding transpeptidase 1
- Rhz5 (AQX14440.1): SbnB. predicted role: biosynthetic, additional
- Rhz6 (AQX14441.1): EM5400 NRPS scaffold. predicted role: biosynthetic; domain order Condensation_LCL - AMP-binding - PCP - Epimerization - TIGR01720 - Condensation_DCL - AMP-binding - PCP
- Rhz7 (AQX14442.1): sulfotransferase 1
- Rhz8 (AQX14443.1): monobactam CAS homolog. predicted role: biosynthetic, additional; domain order TauD
- Rhz9 (AQX14444.1): methyltransferase
- Rhz10 (AQX14445.1): sulfotransferase 2
- Rhz11 (AQX14446.1): bifunctional ATP sulfurylase (ATPS) / adenosine 5'-phosphosulfate kinase (APSK). predicted role: biosynthetic, additional
- Rhz12 (AQX14447.1): SbnA. predicted role: biosynthetic, additional; domains PALP
- Rhz13 (AQX14448.1): penicillin binding transpeptidase 2
- Rhz14 (AQX14450.1): putative N-acetlytransferase
- Rhz15 (AQX14449.1): beta lactamase. predicted role: biosynthetic, additional

References: url:https://macsphere.mcmaster.ca/bitstream/11375/22190/2/Walker_Chelsea_G_finalsubmission2017June_MasterofScience.pdf